chlorhexidine gluconate
Rattus norvegicus, Comparative Toxicogenomics Database, MeSH C010882

Chlorhexidine gluconate results in increased secretion of protein:
- Gpt (PMID 145039)
